Reaction: NADP+ + L-Gulono-1,4-lactone <-> H+ + NADPH + D-Glucurono-3,6-lactone (SABIO-RK)
Pathways: Ascorbate and aldarate metabolism; Metabolic pathways
KEGG Reaction: R03183
MetaNetX Reaction: MNXR100269
Rhea Reaction: 18928
MetaCyc Reaction: GLUCURONOLACTONE-REDUCTASE-RXN

Gallus gallus: alcohol dehydrogenase (NADP+) (EC 1.1.1.2). Source: Isolation and characterization of multiforms of aldehyde reductase in chicken kidney (PMID 6343086).
  D-Glucurono-3,6-lactone + NADPH + H+ => NADP+ + L-Gulono-1,4-lactone; tissue kidney; rate law Michaelis-Menten; pH 6, 25 °C; Vmax 0.000375 mol s^-1 g^-1, concentration(NADPH) 8e-05 M, Km(D-Glucurono-3,6-lactone) 0.067 M, concentration(D-Glucurono-3,6-lactone) 0 to 0.1 M
  H+ + D-Glucurono-3,6-lactone + NADPH => L-Gulono-1,4-lactone + NADP+; tissue kidney; rate law Michaelis-Menten; pH 6, 25 °C; Km(D-Glucurono-3,6-lactone) 0.0196 M, Vmax 9.567e-05 mol s^-1 g^-1, concentration(D-Glucurono-3,6-lactone) 0 to 0.1 M, concentration(NADPH) 8e-05 M
  H+ + NADPH + D-Glucurono-3,6-lactone => NADP+ + L-Gulono-1,4-lactone; tissue kidney; rate law Michaelis-Menten; pH 6, 25 °C; Km(D-Glucurono-3,6-lactone) 0.076 M, Vmax 0.0003817 mol s^-1 g^-1, concentration(NADPH) 8e-05 M, concentration(D-Glucurono-3,6-lactone) 0 to 0.1 M
Oryctolagus cuniculus: aldehyde reductase (EC 1.1.1.21), AKR1B1 (P15122). Source: Effects of elevated glucose concentrations on the metabolism of the aortic wall (PMID 4640951).
  H+ + NADPH + D-Glucurono-3,6-lactone => NADP+ + L-Gulono-1,4-lactone; tissue aorta; pH 6.2, 30 °C; concentration(NADPH) 0.0001 M, Km(D-Glucurono-3,6-lactone) 0.006 M